malolactic enzyme
Rhea reaction RHEA:46276

Enzyme classification: EC 4.1.1.101, malolactic enzyme
Equation: (S)-malate + H(+) = (S)-lactate + CO2
Left side:
- (S)-malate [(S)-malate(2−)]: CHEBI:15589; formula C4H4O5, charge -2; SMILES O=C([O-])C[C@H](O)C(=O)[O-]
- H(+) [hydron]: CHEBI:15378; formula H, charge 1; SMILES [H+]
Right side:
- (S)-lactate: CHEBI:16651; formula C3H5O3, charge -1; SMILES C[C@H](O)C(=O)[O-]
- CO2 [carbon dioxide]: CHEBI:16526; formula CO2, charge 0; SMILES O=C=O
Reaction SMILES (left to right): O=C([O-])C[C@H](O)C(=O)[O-].[H+]>>C[C@H](O)C(=O)[O-].O=C=O
Status: approved, chemically balanced.
Gene Ontology function: GO:0043883 malolactic enzyme activity
Cross-references: MetaCyc RXN-16819; KEGG R11074

Enzymes curated in Swiss-Prot (5 proteins, 5 organisms):
- Bacillus subtilis (strain 168): ytsJ, Bifunctional malic/malolactic enzyme (O34962; experimental; PMID:33824210)
- Lactiplantibacillus plantarum (strain ATCC BAA-793 / NCIMB 8826 / WCFS1) (Lactobacillus plantarum): mleS, Malolactic enzyme (F9UMS6; experimental; PMID:6833282)
- Leuconostoc mesenteroides: mleS, Malolactic enzyme (A0A095AMW7; experimental; PMID:16345941)
- Oenococcus oeni (Leuconostoc oenos): mleA, Malolactic enzyme (Q48796; experimental; PMID:2097345, PMID:22452826, PMID:23196745)
- Lactococcus lactis subsp. lactis (strain IL1403) (Streptococcus lactis): mleS, Malolactic enzyme (Q48662; by similarity)

Literature: PMID:16345941, PMID:2097345, PMID:23196745, PMID:22452826, PMID:6833282
